MNXR118255: pterocarpan synthase

Reaction: (-)-maackiain (MNXM734438) + H2O (WATER) = (3R,4R)-3-(6-hydroxy-1,3-benzodioxol-5-yl)-3,4-dihydro-2H-chromene-4,7-diol (MNXM97361)
Mass and charge balanced.
EC numbers: 4.2.1.139 (pterocarpan synthase)

The same reaction in each source database:
- MetaCyc RXN-13700: (3R,4R)-3-(6-hydroxy-1,3-benzodioxol-5-yl)-3,4-dihydro-2H-chromene-4,7-diol => (-)-maackiain + H2O
- Rhea 58924: (3R,4R)-3-(6-hydroxy-1,3-benzodioxol-5-yl)-3,4-dihydro-2H-chromene-4,7-diol = (-)-maackiain + H2O
- ModelSEED rxn44632: (3R)-3-(6-hydroxy-2H-1,3-benzodioxol-5-yl)-3,4-dihydro-2H-1-benzopyran-4,7-diol = H2O + (-)-Maackiain
